Reaction: (8S)-3',8-cyclo-7,8-dihydroguanosine 5'-triphosphate (MNXM1091745) + 5'-deoxyadenosine (MNXM1103313) + L-methionine (MNXM738804) = GTP (MNXM1103553) + S-adenosyl-L-methionine (MNXM1363767)
Not balanced or not checked.
Compounds:
- (8S)-3',8-cyclo-7,8-dihydroguanosine 5'-triphosphate (MNXM1091745; biggM:38ch2gtp)
- 5'-deoxyadenosine (MNXM1103313; chebi:17319), C10H13N5O3, charge 0, SMILES C[C@H]1O[C@@H](N2C=NC3=C2N=CN=C3N)[C@H](O)[C@@H]1O
- L-methionine (MNXM738804; chebi:57844), C5H11NO2S, charge 0, SMILES CSCC[C@H]([NH3+])C(=O)[O-]
- GTP (MNXM1103553; chebi:37565), C10H12N5O14P3, charge -4, SMILES NC1=NC2=C(N=CN2[C@@H]2O[C@H](COP(=O)([O-])OP(=O)([O-])OP(=O)([O-])[O-])[C@@H](O)[C@H]2O)C(=O)N1
- S-adenosyl-L-methionine (MNXM1363767; chebi:59789), C15H23N6O5S, charge 1, SMILES C[S+](CC[C@H]([NH3+])C(=O)[O-])C[C@H]1O[C@@H](N2C=NC3=C2N=CN=C3N)[C@H](O)[C@@H]1O

The same reaction in each source database:
- BiGG: 5'-Deoxyadenosine + L-Methionine + (8S)-3',8-cyclo-7,8-dihydroguanosine 5'-triphosphate = S-Adenosyl-L-methionine + GTP C10H12N5O14P3

Names: GTP 3',8'-cyclase

Source identifiers: BiGG GTPC
MetaNetX MNXR157970
